MYL3
Type: protein
Organism: Homo sapiens
Identifier: P08590
Protein name: Myosin light chain 3

Curated causal relations that act on it:
1. CASP3 (Caspase-3) destabilizes MYL3 by cleavage at Glu135 (GTYEDFVeGLRVFDK).
  Evidence (PMID 12186978; Oryctolagus cuniculus, cardiomyocyte cell line): By sequencing and site-directed mutagenesis, a noncanonical cleavage site for caspase-3 was mapped to the C-terminal DFVE(135)G motif. We demonstrated that vMLC1 cleavage in failing myocardium in vivo is associated with a morphological disruption of the organized vMLC1 staining of sarcomeres, and with a reduction in myocyte contractile performance.